Curated chemical-gene interactions, Comparative Toxicogenomics Database
Organism: Mus musculus

Effects on cell and tissue processes:
- [3,3'-dichlorobiphenyl affects sphingosine biosynthetic process] which results in decreased abundance of the compound, in Embryo, Mammalian, Neural Stem Cells, Cell Line (PMID 34627992)
- [2,4,5,2',4',5'-hexachlorobiphenyl affects sphingosine metabolic process] which results in decreased abundance of the compound, in Embryo, Mammalian, Neural Stem Cells, Cell Line (PMID 34627992)

Compound: dihydrosphingosine 1-phosphate (MeSH C060504)
